A KEGG ortholog group

[Diseases]
* Spermatogenic failure (H01282)

[Functional classification]
* KEGG Orthology (KO) > Brite Hierarchies > Protein families: signaling and cellular processes > Cilium and associated proteins
* Cilium and associated proteins > Motile cilia and associated proteins > Other motile cilia associated proteins

This ortholog is cilia- and flagella-associated protein 57.
KEGG ortholog K24729
Symbol: CFAP57, WDR65

[Genes in model organisms]
* Homo sapiens (human): CFAP57
* Mus musculus (house mouse): Cfap57
* Drosophila melanogaster (fruit fly): tous
* Rattus norvegicus (rat): Cfap57

[References]
* Rorick NK et al. Genomic strategy identifies a missense mutation in WD-repeat domain 65 (WDR65) in an individual with Van der Woude syndrome. Am J Med Genet A 155A:1314-21 (2011) doi:10.1002/ajmg.a.33980
